Superpathway of branched chain amino acid biosynthesis
Saccharomyces cerevisiae pathway, WikiPathways WP198
Classified as: valine, leucine and isoleucine biosynthetic pathway; classic metabolic pathway

The biosynthesis of branched-chain amino acids (BCAA) in *S. cerevisiae* involves a common pathway that metabolizes pyruvate to valine or -ketobutyrate (derived from threonine) to isoleucine. This pathway occurs in the mitochondrion until the final step, where the immediate precursor to valine or isoleucine is converted to its respective amino acid either in the mitochondrion (via Bat1p) or the cytosol (via Bat2p). In a branch of the common pathway, valines immediate precursor can instead be converted to -isopropylmalate via -isopropylmalate synthase (Leu4p and Leu9p), which is subsequently exported to the cytosol and metabolized to leucine in three additional steps.

Steps of the pathway:
- pyruvate is converted to (S)-2-acetolactate + CO₂ (catalysed by (ILV6, ILV2))
- (S)-2-acetolactate + (H⁺, NADPH) is converted to (2R)-2,3-dihydroxy-3-methylbutanoate + NADP+ (catalysed by ILV5)
- (2R)-2,3-dihydroxy-3-methylbutanoate is converted to 3-methyl-2-oxobutanoate + H₂O (catalysed by ILV3)
- 3-methyl-2-oxobutanoate + (acetyl-CoA, H₂O) is converted to (2S)-2-isopropylmalate + (Coenzyme A, H⁺) (catalysed by (LEU9, LEU4))
- 3-methyl-2-oxobutanoate + L-glutamate is converted to L-Valine + 2-oxoglutarate (catalysed by (BAT1, BAT2))
- (2S)-2-isopropylmalate is converted to 2-isopropylmaleate (catalysed by LEU1)
- 2-isopropylmaleate + NAD+ is converted to (2S)-2-isopropyl-3-oxosuccinate + (NADH, H⁺) (catalysed by LEU2)
- (2S)-2-isopropyl-3-oxosuccinate + H⁺ is converted to 4-methyl-2-oxopentanoate + CO₂
- 4-methyl-2-oxopentanoate + L-glutamate is converted to L-leucine + 2-oxoglutarate (catalysed by (BAT1, BAT2))
- L-threonine + H₂O is converted to (Z)-2-aminobutenoate (catalysed by ILV1)
- (Z)-2-aminobutenoate is converted to 2-iminobutanoate
- 2-iminobutanoate + H₂O is converted to 2-oxobutanoate + NH₄⁺
- 2-oxobutanoate + pyruvate is converted to (S)-2-aceto-2-hydroxybutanoate + CO₂ (catalysed by (ILV2, ILV6))
- (S)-2-aceto-2-hydroxybutanoate + (NADPH, H⁺) is converted to (R)-2,3-dihydroxy-3-methylpentanoate + NADP+ (catalysed by ILV5)
- (R)-2,3-dihydroxy-3-methylpentanoate is converted to (3S)-3-methyl-2-oxopentanoate + H₂O (catalysed by ILV3)
- (3S)-3-methyl-2-oxopentanoate + L-glutamate is converted to L-isoleucine + 2-oxoglutarate (catalysed by (BAT2, BAT1))

Gene products (11): BAT1, ILV1, LEU9, ILV3, ILV5, BAT2, LEU4, ILV6, ILV2, LEU2, LEU1

Small molecules: (R)-2,3-dihydroxy-3-methylpentanoate (ChEBI 49258), 3-methyl-2-oxobutanoate (ChEBI 11851), L-glutamate (ChEBI 29985), 2-isopropylmaleate (ChEBI 58085), NAD+ (ChEBI 57540), NADP+ (ChEBI 58349), L-threonine (CAS 72-19-5), H⁺ (HMDB59597), (2S)-2-isopropyl-3-oxosuccinate (ChEBI 17214), 2-iminobutanoate (PubChem-compound 18454345), 4-methyl-2-oxopentanoate (ChEBI 17865), 2-oxobutanoate (ChEBI 16763), NADH (CAS 53-84-9), (S)-2-aceto-2-hydroxybutanoate (ChEBI 49256), L-Valine (CAS 72-18-4), pyruvate (CHEBI:15361), (2R)-2,3-dihydroxy-3-methylbutanoate (ChEBI 49072), L-isoleucine (ChEBI 58045), NH₄⁺ (ChEBI 28938), (3S)-3-methyl-2-oxopentanoate (ChEBI 35146), NADPH (CAS 53-57-6), CO₂ (CHEBI:16526), 2-oxoglutarate (ChEBI 16810), Coenzyme A (CAS 64885-97-8), (S)-2-acetolactate (ChEBI 58476), (2S)-2-isopropylmalate (ChEBI 1178), L-glutamate (CAS 56-86-0), (Z)-2-aminobutenoate (ChEBI 58739), H₂O (HMDB02111), acetyl-CoA (CAS 72-89-9), L-leucine (CAS 61-90-5)

Notes on components:
- LEU9: minor isozyme
References:
- superpathway of branched chain amino acid biosynthesis YeastPathways. URL https://pathway.yeastgenome.org/YEAST/NEW-IMAGE?type=NIL&object=BRANCHED-CHAIN-AA-SYN-PWY-1
- Kohlhaw GB (2003) Leucine biosynthesis in fungi: entering metabolism through the back door. Microbiol Mol Biol Rev. PMID 12626680
- Kispal G et al. (1996) Mitochondrial and cytosolic branched-chain amino acid transaminases from yeast, homologs of the myc oncogene-regulated Eca39 protein. J Biol Chem. PMID 8798704
- Ljungdahl PO et al. (2012) Regulation of amino acid, nucleotide, and phosphate metabolism in Saccharomyces cerevisiae. Genetics. PMID 22419079
- Jastrzębowska K et al. (2015) Inhibitors of amino acids biosynthesis as antifungal agents. Amino Acids. PMID 25408465